Pathway figure: Known and proposed pathways of l-hydroxyproline and l-proline metabolism
Paper: Identification and Characterization of d-Hydroxyproline Dehydrogenase and Δ1-Pyrroline-4-hydroxy-2-carboxylate Deaminase Involved in Novel l-Hydroxyproline Metabolism of Bacteria. Seiya Watanabe, et al. J Biol Chem. 2012 Sep 21;287(39):32674-32688. PMC3463351, FIGURE 1

Caption: Known and proposed pathways of l-hydroxyproline and l-proline metabolism. A, known mammalian l-hydroxyproline pathway. B, known general l-proline pathway. C, novel l-hydroxyproline pathway of bacteria. Gray-colored reaction is hypothetical. αKGSA is produced from alternative metabolic pentose pathways and acid-sugar pathways from bacteria (B) and archaea (A).
